Sqor (MGI:MGI:1929899)
GO-CAM causal activity model. Organism: Mus musculus.

Other statements:
- Sqor (located in mitochondrial inner membrane) [high throughput direct assay: PMID 12865426]
- Sqor (located in mitochondrion (part of brain)) [high throughput direct assay: PMID 14651853]
- Sqor (located in mitochondrion (part of heart)) [high throughput direct assay: PMID 14651853]
- Sqor (located in mitochondrion (part of liver)) [high throughput direct assay: PMID 14651853]
- Sqor (located in mitochondrion (part of metanephros)) [high throughput direct assay: PMID 14651853]
- Sqor (located in mitochondrion) [high throughput direct assay: PMID 18614015]